Omeprazole
Oncorhynchus mykiss, Comparative Toxicogenomics Database, MeSH D009853

Effects on cell and tissue processes:
- Omeprazole results in decreased P-type potassium:proton transporter activity, in Stomach, Mucous Membrane (PMID 32531310)
